Maoa (MGI:MGI:96915)
GO-CAM causal activity model. Organism: Mus musculus.

Annotated activities:
- Maoa acts causally upstream of or within dopamine catabolic process [PMID 9520487]
- Maoa acts causally upstream of or within positive regulation of signal transduction [PMID 17561096]
- Maoa has primary methylamine oxidase activity [PMID 23926250]
- Maoa has protein binding; input Rnf180 [PMID 23926250]
Other statements:
- Maoa (located in mitochondrion (part of brain)) [PMID 14651853]
- Maoa (located in mitochondrion (part of heart)) [PMID 14651853]
- Maoa (located in mitochondrion (part of liver)) [PMID 14651853]
- Maoa (located in mitochondrion (part of metanephros)) [PMID 14651853]
- Maoa (located in mitochondrion) [PMID 9520487]